ERV46 (SGD:S000000040)
GO-CAM causal activity model. Organism: Saccharomyces cerevisiae S288C.

Annotated activities:
- ERV46 has misfolded protein binding; part of retrograde vesicle-mediated transport, Golgi to endoplasmic reticulum [PMID 40327065]
- ERV46 acts in endoplasmic reticulum to Golgi vesicle-mediated transport [PMID 11157978]
Other statements:
- ERV46 (located in COPII-coated ER to Golgi transport vesicle) [PMID 11157978]
- ERV46 (located in Golgi membrane) [PMID 11157978]
- ERV46 (located in endoplasmic reticulum membrane) [PMID 11157978]
- ERV46 (located in endoplasmic reticulum) [PMID 26928762]
- ERV46 (part of retrograde cargo receptor complex, Golgi to ER) [PMID 40327065]